One subsystem of iYali, a genome-scale metabolic model of Yarrowia lipolytica: 10 reactions and 11 genes.

reaction | equation | compartment | EC | gene rule | PMID
2-hexaprenyl-6-methoxyphenol monooxygenase | 2-hexaprenyl-6-methoxyphenol + oxygen → 2-hexaprenyl-6-methoxy-1,4-benzoquinone + H2O | mitochondrion | 1.14.13.-, 2.1.1.114, 2.1.1.201, 2.1.1.64, 2.7.-.- | YALI0F27247g and YALI0B15664g and YALI0A09042g and YALI0F27313g and YALI0C18205g and YALI0B15884g and YALI0E15224g | 15792955
2-hexaprenyl-6-methoxy-1,4-benzoquinone methyltransferase | 2-hexaprenyl-6-methoxy-1,4-benzoquinone + S-adenosyl-L-methionine → 2-hexaprenyl-6-methoxy-3-methyl-1,4-benzoquinone + H+ + S-adenosyl-L-homocysteine | mitochondrion | 1.14.13.-, 2.1.1.114, 2.1.1.201, 2.1.1.64, 2.7.-.- | YALI0F27247g and YALI0B15664g and YALI0A09042g and YALI0F27313g and YALI0C18205g and YALI0B15884g and YALI0E15224g | 15792955
quinone oxidoreductase | 2-hexaprenyl-6-methoxy-3-methyl-1,4-benzoquinone + H+ + NADH + oxygen → 2-hexaprenyl-5-hydroxy-6-methoxy-3-methyl-1,4-benzoquinone + H2O + NAD | mitochondrion | 1.14.13.-, 2.1.1.114, 2.1.1.201, 2.1.1.64, 2.7.-.- | YALI0F27247g and YALI0B15664g and YALI0A09042g and YALI0F27313g and YALI0C18205g and YALI0B15884g and YALI0E15224g | -
hexaprenyldihydroxybenzoate methyltransferase | 2-hexaprenyl-5-hydroxy-6-methoxy-3-methyl-1,4-benzoquinone + H+ + S-adenosyl-L-methionine → S-adenosyl-L-homocysteine + ubiquinol-6 | mitochondrion | 1.14.13.-, 2.1.1.114, 2.1.1.201, 2.1.1.64, 2.7.-.- | YALI0F27247g and YALI0B15664g and YALI0A09042g and YALI0F27313g and YALI0C18205g and YALI0B15884g and YALI0E15224g | -
hydroxybenzoate octaprenyltransferase | 4-hydroxybenzoate + hexaprenyl diphosphate → 3-hexaprenyl-4-hydroxybenzoic acid + diphosphate | mitochondrion | 2.5.1.39 | YALI0F05610g | -
S-adenosyl-L-methionine:3-hexaprenyl-4,5-dihydroxylate O-methyltransferase | 3-hexaprenyl-4,5-dihydroxybenzoic acid + S-adenosyl-L-methionine → 3-hexaprenyl-4-hydroxy-5-methoxybenzoic acid + H+ + S-adenosyl-L-homocysteine | mitochondrion | 1.14.13.-, 2.1.1.114, 2.1.1.201, 2.1.1.64, 2.7.-.- | YALI0F27247g and YALI0B15664g and YALI0A09042g and YALI0F27313g and YALI0C18205g and YALI0B15884g and YALI0E15224g | 15792955
2-aminoadipate transaminase | 2-oxoadipic acid + L-glutamate ⇌ 2-oxoglutarate + L-2-aminoadipate | cytoplasm | 2.6.1.39, 2.6.1.57, 2.6.1.7 | YALI0E08360g or YALI0E20977g or YALI0E28787g | 10714900, 19342587
phenylalanine transaminase | 2-oxoglutarate + L-phenylalanine ⇌ keto-phenylpyruvate + L-glutamate | cytoplasm | 2.6.1.39, 2.6.1.57 | YALI0E20977g | 9491082, 9491083
tyrosine transaminase | 3-(4-hydroxyphenyl)pyruvate + L-glutamate ⇌ 2-oxoglutarate + L-tyrosine | cytoplasm | 2.6.1.39, 2.6.1.57 | YALI0E20977g | 9491082, 9491083
tryptophan transaminase | 2-oxoglutarate + L-tryptophan → indole-3-pyruvate + L-glutamate | cytoplasm | 2.6.1.39, 2.6.1.57 | YALI0E20977g | 9491082, 9491083

Genes: YALI0E08360g, YALI0E20977g, YALI0E28787g, YALI0F27247g, YALI0B15664g, YALI0A09042g, YALI0F27313g, YALI0C18205g, YALI0B15884g, YALI0E15224g, YALI0F05610g

Subsystem: Ubiquinone and other terpenoid-quinone biosynthesis